Regulated entity: SYN2
Type: protein
Organism: Homo sapiens
Identifier: Q92777
Protein name: Synapsin-2

Curated causal relations that act on it:
- PKA (protein family: PRKACA, PRKACG, PRKACB) down-regulates the activity of SYN2 by phosphorylation.
  Evidence (PMID 10571231; Homo sapiens, neuron): Synapsins are exclusively localized to synaptic vesicles, which they coat as peripheral membrane proteins; they probably constitute one of the most abundant neuronal PKA substrates. Our study reveals an unexpectedly dynamic state of synapsins in nerve terminals: any changes in PKA or CaM Kinase I activity will modulate the amount of synapsin on synaptic vesicles. PKA Activation Triggers Synapsin Dissociation
- PRKACA (cAMP-dependent protein kinase catalytic subunit alpha) down-regulates the activity of SYN2 by phosphorylation at Ser10 (NFLRRRLsDSSFIAN).
  Evidence (PMID 10571231; in vitro): Synapsin phosphorylation in the A domain, at the only phosphorylation site shared by all synapsins, dissociates synapsins from synaptic vesicles.This site is located in the N-terminal A domain and is a substrate for both PKA and CaM Kinase I